Tranpsort, Inner Membrane in Klebsiella pneumoniae subsp. pneumoniae MGH 78578 (part 2 of 2)
Subsystem of iYL1228, a genome-scale metabolic model of Klebsiella pneumoniae subsp. pneumoniae MGH 78578. It holds 157 reactions and 139 genes.

80. Galactitol transport via PEP:Pyr PTS (periplasm) (GALTptspp)
   Galactitol [periplasm] + Phosphoenolpyruvate [cytosol] -> Galactitol 1-phosphate [cytosol] + Pyruvate [cytosol]
   Genes: gatA and gatB and ptsI and gatC and ptsH
   MetaNetX MNXR100018

81. D-galacturonate transport via proton symport, reversible (periplasm) (GALURt2rpp)
   D-Galacturonate [periplasm] + H+ [periplasm] <-> D-Galacturonate [cytosol] + H+ [cytosol]
   Genes: exuT
   MetaNetX MNXR100020

82. Sn-glycerol-3-phosphocholine transport via ABC system (periplasm) (G3PCabcpp)
   ATP C10H12N5O13P3 [cytosol] + Sn-Glycero-3-phosphocholine [periplasm] + H2O [cytosol] -> ADP C10H12N5O10P2 [cytosol] + Sn-Glycero-3-phosphocholine [cytosol] + H+ [cytosol] + Phosphate [cytosol]
   Genes: ugpA and ugpC and ugpE and ugpB
   MetaNetX MNXR99873

83. D-galactose transport via ABC system (periplasm) (GALabcpp), EC 3.6.3.17
   ATP C10H12N5O13P3 [cytosol] + D-Galactose [periplasm] + H2O [cytosol] -> ADP C10H12N5O10P2 [cytosol] + D-Galactose [cytosol] + H+ [cytosol] + Phosphate [cytosol]
   Genes: mglC and mglA and mglB
   MetaNetX MNXR100023

84. D-galactose transport in via proton symport (periplasm) (GALt2pp)
   D-Galactose [periplasm] + H+ [periplasm] -> D-Galactose [cytosol] + H+ [cytosol]
   Genes: galP
   Rhea 29019, 29022; MetaNetX MNXR100026

85. D-Glucosamine 6-phosphate transport via phosphate antiport (periplasm) (GAM6Pt6_2pp)
   D-Glucosamine 6-phosphate [periplasm] + 2 Phosphate [cytosol] -> D-Glucosamine 6-phosphate [cytosol] + 2 Phosphate [periplasm]
   Genes: uhpT
   MetaNetX MNXR100032

86. Sn-glycerol-3-phosphoethanolamine transport via ABC system (periplasm) (G3PEabcpp)
   ATP C10H12N5O13P3 [cytosol] + Sn-Glycero-3-phosphoethanolamine [periplasm] + H2O [cytosol] -> ADP C10H12N5O10P2 [cytosol] + Sn-Glycero-3-phosphoethanolamine [cytosol] + H+ [cytosol] + Phosphate [cytosol]
   Genes: ugpA and ugpC and ugpE and ugpB
   MetaNetX MNXR99883

87. D-glucosamine transport via PEP:Pyr PTS (periplasm) (GAMptspp)
   D-Glucosamine [periplasm] + Phosphoenolpyruvate [cytosol] -> D-Glucosamine 6-phosphate [cytosol] + Pyruvate [cytosol]
   Genes: manZ and ptsI and manY and manX and ptsH
   MetaNetX MNXR100034

88. Sn-glycerol-3-phosphoglycerol transport via ABC system (periplasm) (G3PGabcpp)
   ATP C10H12N5O13P3 [cytosol] + Glycerophosphoglycerol [periplasm] + H2O [cytosol] -> ADP C10H12N5O10P2 [cytosol] + Glycerophosphoglycerol [cytosol] + H+ [cytosol] + Phosphate [cytosol]
   Genes: ugpA and ugpC and ugpE and ugpB
   MetaNetX MNXR99885

89. Sn-glycerol-3-phosphoethanolamine transport via ABC system (periplasm) (G3PIabcpp)
   ATP C10H12N5O13P3 [cytosol] + Sn-Glycero-3-phospho-1-inositol [periplasm] + H2O [cytosol] -> ADP C10H12N5O10P2 [cytosol] + Sn-Glycero-3-phospho-1-inositol [cytosol] + H+ [cytosol] + Phosphate [cytosol]
   Genes: ugpA and ugpC and ugpE and ugpB
   MetaNetX MNXR99887

90. Sn-glycerol-3-phosphoserine transport via ABC system (periplasm) (G3PSabcpp)
   ATP C10H12N5O13P3 [cytosol] + Glycerophosphoserine [periplasm] + H2O [cytosol] -> ADP C10H12N5O10P2 [cytosol] + Glycerophosphoserine [cytosol] + H+ [cytosol] + Phosphate [cytosol]
   Genes: ugpA and ugpC and ugpE and ugpB
   MetaNetX MNXR99892

91. Glucose-6-phosphate transport via phosphate antiport (periplasm) (G6Pt6_2pp)
   D-Glucose 6-phosphate [periplasm] + 2 Phosphate [cytosol] -> D-Glucose 6-phosphate [cytosol] + 2 Phosphate [periplasm]
   Genes: uhpT
   MetaNetX MNXR99913

92. D-gluconate transport via proton symport, reversible (periplasm) (GLCNt2rpp)
   D-Gluconate [periplasm] + H+ [periplasm] <-> D-Gluconate [cytosol] + H+ [cytosol]
   Genes: gntU or gntT
   Rhea 28834, 28831; MetaNetX MNXR100209

93. D-glucose transport via ABC system (periplasm) (GLCabcpp), EC 3.6.3.17
   ATP C10H12N5O13P3 [cytosol] + D-Glucose [periplasm] + H2O [cytosol] -> ADP C10H12N5O10P2 [cytosol] + D-Glucose [cytosol] + H+ [cytosol] + Phosphate [cytosol]
   Genes: mglC and mglA and mglB
   MetaNetX MNXR100236

94. D-glucose transport via PEP:Pyr PTS (periplasm) (GLCptspp)
   D-Glucose [periplasm] + Phosphoenolpyruvate [cytosol] -> D-Glucose 6-phosphate [cytosol] + Pyruvate [cytosol]
   Genes: (manZ and ptsI and manY and ptsH and manX) or (crr and ptsI and malX and ptsH) or (crr and ptsI and ptsG and ptsH)
   MetaNetX MNXR100237

95. D-glucose transport in via proton symport (periplasm) (GLCt2pp)
   D-Glucose [periplasm] + H+ [periplasm] -> D-Glucose [cytosol] + H+ [cytosol]
   Genes: galP
   MetaNetX MNXR100238

96. L-glutamine transport via ABC system (periplasm) (GLNabcpp), EC 3.6.3.21
   ATP C10H12N5O13P3 [cytosol] + L-Glutamine [periplasm] + H2O [cytosol] -> ADP C10H12N5O10P2 [cytosol] + L-Glutamine [cytosol] + H+ [cytosol] + Phosphate [cytosol]
   Genes: glnP and glnQ and glnH
   Rhea 29895, 29897; MetaNetX MNXR100258

97. D-glucarate transport via proton symport, reversible (periplasm) (GLCRt2rpp)
   D-Glucarate [periplasm] + H+ [periplasm] <-> D-Glucarate [cytosol] + H+ [cytosol]
   Genes: gudP or garP
   MetaNetX MNXR100221

98. D-glucuronate transport via proton symport, reversible (periplasm) (GLCURt2rpp)
   D-Glucuronate [periplasm] + H+ [periplasm] <-> D-Glucuronate [cytosol] + H+ [cytosol]
   Genes: exuT
   Rhea 28956, 28958; MetaNetX MNXR100234

99. Enterochelin transport (secretion) (FEENTERtpp)
   Enterochelin [cytosol] + H+ [periplasm] -> Enterochelin [periplasm] + H+ [cytosol]
   Genes: ybdA
   Rhea 29435, 29438; MetaNetX MNXR99550

100. Glycerol transport via channel (periplasm) (GLYCtpp)
   Glycerol [cytosol] <-> Glycerol [periplasm]
   Genes: glpF or glpF
   Rhea 29676, 29678; MetaNetX MNXR100343

101. Glycine transport in via proton symport (periplasm) (GLYt2pp)
   Glycine [periplasm] + H+ [periplasm] -> Glycine [cytosol] + H+ [cytosol]
   Genes: cycA or KPN_01014
   Rhea 28901, 28902; MetaNetX MNXR100368

102. Glycine transport in via sodium symport (periplasm) (GLYt4pp)
   Glycine [periplasm] + Sodium [periplasm] -> Glycine [cytosol] + Sodium [cytosol]
   Genes: yaaJ
   MetaNetX MNXR100351

103. L-glutamate transport via ABC system (periplasm) (GLUabcpp), EC 3.6.3.21
   ATP C10H12N5O13P3 [cytosol] + L-Glutamate [periplasm] + H2O [cytosol] -> ADP C10H12N5O10P2 [cytosol] + L-Glutamate [cytosol] + H+ [cytosol] + Phosphate [cytosol]
   Genes: gltJ and gltL and gltK and gltI
   Rhea 29038, 29035; MetaNetX MNXR100299

104. L-glutamate transport via proton symport, reversible (periplasm) (GLUt2rpp)
   L-Glutamate [periplasm] + H+ [periplasm] <-> L-Glutamate [cytosol] + H+ [cytosol]
   Genes: gltP
   MetaNetX MNXR100300

105. Na+/glutamate symport (periplasm) (GLUt4pp)
   L-Glutamate [periplasm] + Sodium [periplasm] -> L-Glutamate [cytosol] + Sodium [cytosol]
   Genes: gltS
   Rhea 29034, 29033; MetaNetX MNXR100285

106. Glyceraldehyde facilitated diffusion (periplasm) (GLYALDtpp)
   D-Glyceraldehyde [periplasm] <-> D-Glyceraldehyde [cytosol]
   Genes: glpF or glpF
   MetaNetX MNXR100311

107. Glycine betaine transport via ABC system (periplasm) (GLYBabcpp)
   ATP C10H12N5O13P3 [cytosol] + Glycine betaine [periplasm] + H2O [cytosol] -> ADP C10H12N5O10P2 [cytosol] + Glycine betaine [cytosol] + H+ [cytosol] + Phosphate [cytosol]
   Genes: yehX and yehY and yehW and yehZ
   Rhea 32784, 32785; MetaNetX MNXR100314

108. Glycine betaine transport via proton symport (periplasm) (GLYBt2pp)
   Glycine betaine [periplasm] + H+ [periplasm] -> Glycine betaine [cytosol] + H+ [cytosol]
   Genes: KPN_01014
   MetaNetX MNXR100315

109. Sn-Glycerol 3-phosphate transport via ABC system (periplasm) (GLYC3Pabcpp), EC 3.6.3.20
   ATP C10H12N5O13P3 [cytosol] + Glycerol 3-phosphate [periplasm] + H2O [cytosol] -> ADP C10H12N5O10P2 [cytosol] + Glycerol 3-phosphate [cytosol] + H+ [cytosol] + Phosphate [cytosol]
   Genes: ugpA and ugpC and ugpE and ugpB
   Rhea 21669, 21670; MetaNetX MNXR100320

110. Glycerol-3-phosphate : phosphate antiporter (periplasm) (GLYC3Pt6pp)
   Glycerol 3-phosphate [periplasm] + Phosphate [cytosol] -> Glycerol 3-phosphate [cytosol] + Phosphate [periplasm]
   Genes: glpT
   Rhea 29016, 29015; MetaNetX MNXR100321

111. D-glycerate transport via proton symport, reversible (periplasm) (GLYCAt2rpp)
   (R)-Glycerate [periplasm] + H+ [periplasm] <-> (R)-Glycerate [cytosol] + H+ [cytosol]
   Genes: gudP or garP
   MetaNetX MNXR100322

112. Guanosine transport in via proton symport (periplasm) (GSNt2pp)
   Guanosine [periplasm] + H+ [periplasm] -> Guanosine [cytosol] + H+ [cytosol]
   Genes: nupG
   MetaNetX MNXR100434

113. Glycolate transport via proton symport, reversible (periplasm) (GLYCLTt2rpp)
   Glycolate C2H3O3 [periplasm] + H+ [periplasm] <-> Glycolate C2H3O3 [cytosol] + H+ [cytosol]
   Genes: lldP
   Rhea 29414, 29413; MetaNetX MNXR100334

114. Glycolate transport via sodium symport (periplasm) (GLYCLTt4pp)
   Glycolate C2H3O3 [periplasm] + Sodium [periplasm] -> Glycolate C2H3O3 [cytosol] + Sodium [cytosol]
   Genes: actP
   MetaNetX MNXR100335

115. H2O transport via diffusion (periplasm) (H2Otpp)
   H2O [periplasm] <-> H2O [cytosol]
   Genes: aqpZ
   Rhea 29668, 29669; MetaNetX MNXR98641

116. 3-hydroxycinnamic acid transport via proton symport, reversible (periplasm) (HCINNMt2rpp)
   3-hydroxycinnamic acid [periplasm] + H+ [periplasm] <-> 3-hydroxycinnamic acid [cytosol] + H+ [cytosol]
   Genes: mhpT
   MetaNetX MNXR100570

117. L-isoleucine transport via ABC system (periplasm) (ILEabcpp)
   ATP C10H12N5O13P3 [cytosol] + H2O [cytosol] + L-Isoleucine [periplasm] -> ADP C10H12N5O10P2 [cytosol] + H+ [cytosol] + L-Isoleucine [cytosol] + Phosphate [cytosol]
   Genes: livH and livF and livG and livJ and livM
   Rhea 29820, 29819; MetaNetX MNXR100821

118. L-isoleucine reversible transport via proton symport (periplasm) (ILEt2rpp)
   H+ [periplasm] + L-Isoleucine [periplasm] <-> H+ [cytosol] + L-Isoleucine [cytosol]
   Genes: brnQ
   MetaNetX MNXR100822

119. L-histidine transport via ABC system (periplasm) (HISabcpp), EC 3.6.3.21
   ATP C10H12N5O13P3 [cytosol] + H2O [cytosol] + L-Histidine [periplasm] -> ADP C10H12N5O10P2 [cytosol] + H+ [cytosol] + L-Histidine [cytosol] + Phosphate [cytosol]
   Genes: hisQ and hisM and hisJ and hisP
   Rhea 29893, 29894; MetaNetX MNXR100644

120. L-histidine reversible transport via proton symport (periplasm) (HISt2rpp)
   H+ [periplasm] + L-Histidine [periplasm] <-> H+ [cytosol] + L-Histidine [cytosol]
   Genes: aroP
   Rhea 37049, 37050; MetaNetX MNXR100645

121. Inosine transport in via proton symport (periplasm) (INSt2pp)
   H+ [periplasm] + Inosine [periplasm] -> H+ [cytosol] + Inosine [cytosol]
   Genes: nupG
   Rhea 29965, 29964; MetaNetX MNXR100850

122. L-homoserineserine efflux via proton symport (HOMt2pp)
   H+ [periplasm] + L-Homoserine [cytosol] -> H+ [cytosol] + L-Homoserine [periplasm]
   Genes: ybiF or rhtB
   Rhea 29004, 29003; MetaNetX MNXR100676

123. Isethionate transport via ABC system (periplasm) (ISETACabcpp)
   ATP C10H12N5O13P3 [cytosol] + H2O [cytosol] + Isethionic acid [periplasm] -> ADP C10H12N5O10P2 [cytosol] + H+ [cytosol] + Isethionic acid [cytosol] + Phosphate [cytosol]
   Genes: (ssuA and ssuC and ssuB) or (tauA and tauB and tauC)
   MetaNetX MNXR100880

124. 3-(3-hydroxyphenyl)propionate transport via proton symport, reversible (periplasm) (HPPPNt2rpp)
   3-(3-hydroxy-phenyl)propionate [periplasm] + H+ [periplasm] <-> 3-(3-hydroxy-phenyl)propionate [cytosol] + H+ [cytosol]
   Genes: mhpT
   Rhea 28910, 28907; MetaNetX MNXR100696

125. KDO(2)-lipid IV A transport via ABC system (periplasm) (K2L4Aabcpp)
   ATP C10H12N5O13P3 [cytosol] + H2O [cytosol] + KDO(2)-lipid IV(A) [cytosol] -> ADP C10H12N5O10P2 [cytosol] + H+ [cytosol] + KDO(2)-lipid IV(A) [periplasm] + Phosphate [cytosol]
   Genes: msbA
   Rhea 35248, 35249; MetaNetX MNXR100899

126. Maltotriose transport via ABC system (periplasm) (MALTTRabcpp), EC 3.6.3
   ATP C10H12N5O13P3 [cytosol] + H2O [cytosol] + Maltotriose C18H32O16 [periplasm] -> ADP C10H12N5O10P2 [cytosol] + H+ [cytosol] + Maltotriose C18H32O16 [cytosol] + Phosphate [cytosol]
   Genes: malE and malK and malG and malF
   MetaNetX MNXR101358

127. Maltotetraose transport via ABC system (periplasm) (MALTTTRabcpp), EC 3.6.3
   ATP C10H12N5O13P3 [cytosol] + H2O [cytosol] + Maltotetraose [periplasm] -> ADP C10H12N5O10P2 [cytosol] + H+ [cytosol] + Maltotetraose [cytosol] + Phosphate [cytosol]
   Genes: malE and malK and malG and malF
   MetaNetX MNXR101360

128. Maltose transport via ABC system (periplasm) (MALTabcpp), EC 3.6.3.19
   ATP C10H12N5O13P3 [cytosol] + H2O [cytosol] + Maltose C12H22O11 [periplasm] -> ADP C10H12N5O10P2 [cytosol] + H+ [cytosol] + Maltose C12H22O11 [cytosol] + Phosphate [cytosol]
   Genes: malE and malK and malG and malF
   Rhea 22134, 22135; MetaNetX MNXR101362

129. Maltose transport via PEP:Pyr PTS (periplasm) (MALTptspp)
   Maltose C12H22O11 [periplasm] + Phosphoenolpyruvate [cytosol] -> Maltose 6'-phosphate [cytosol] + Pyruvate [cytosol]
   Genes: crr and malX and ptsI and ptsH
   MetaNetX MNXR101363

130. Malate transport via proton symport (2 H) (periplasm) (MALt2_2pp)
   2 H+ [periplasm] + L-Malate [periplasm] -> 2 H+ [cytosol] + L-Malate [cytosol]
   Genes: dctA
   Rhea 29341, 29340; MetaNetX MNXR101370

131. Malate transport via proton symport (3 H) (periplasm) (MALt2_3pp)
   3 H+ [periplasm] + L-Malate [periplasm] -> 3 H+ [cytosol] + L-Malate [cytosol]
   Genes: dcuA or dcuB
   MetaNetX MNXR101371

132. Mannose-6-phosphate transport via phosphate antiport (periplasm) (MAN6Pt6_2pp)
   D-Mannose 6-phosphate [periplasm] + 2 Phosphate [cytosol] -> D-Mannose 6-phosphate [cytosol] + 2 Phosphate [periplasm]
   Genes: uhpT
   MetaNetX MNXR101384

133. D-mannose transport via PEP:Pyr PTS (periplasm) (MANptspp)
   D-Mannose [periplasm] + Phosphoenolpyruvate [cytosol] -> D-Mannose 6-phosphate [cytosol] + Pyruvate [cytosol]
   Genes: manZ and ptsI and manY and manX and ptsH
   MetaNetX MNXR101401

134. L-lactate reversible transport via proton symport (periplasm) (L_LACt2rpp)
   H+ [periplasm] + L-Lactate [periplasm] <-> H+ [cytosol] + L-Lactate [cytosol]
   Genes: lldP
   Rhea 29418, 29415; MetaNetX MNXR101277

135. L-Lyxose transport via proton symport (periplasm) (LYXt2pp)
   H+ [periplasm] + L-Lyxose [periplasm] -> H+ [cytosol] + L-Lyxose [cytosol]
   Genes: rhaT
   MetaNetX MNXR101271

136. D-Malate transport via proton symport (2 H) (periplasm) (MALDt2_2pp)
   2 H+ [periplasm] + D-Malate [periplasm] -> 2 H+ [cytosol] + D-Malate [cytosol]
   Genes: dctA
   Rhea 28715, 28716; MetaNetX MNXR101340

137. Maltohexaose transport via ABC system (periplasm) (MALTHXabcpp)
   ATP C10H12N5O13P3 [cytosol] + H2O [cytosol] + Maltohexaose [periplasm] -> ADP C10H12N5O10P2 [cytosol] + H+ [cytosol] + Maltohexaose [cytosol] + Phosphate [cytosol]
   Genes: malE and malK and malG and malF
   MetaNetX MNXR101353

138. Maltopentaose transport via ABC system (periplasm) (MALTPTabcpp)
   ATP C10H12N5O13P3 [cytosol] + H2O [cytosol] + Maltopentaose [periplasm] -> ADP C10H12N5O10P2 [cytosol] + H+ [cytosol] + Maltopentaose [cytosol] + Phosphate [cytosol]
   Genes: malE and malK and malG and malF
   MetaNetX MNXR101355

139. L-leucine transport via ABC system (periplasm) (LEUabcpp)
   ATP C10H12N5O13P3 [cytosol] + H2O [cytosol] + L-Leucine [periplasm] -> ADP C10H12N5O10P2 [cytosol] + H+ [cytosol] + L-Leucine [cytosol] + Phosphate [cytosol]
   Genes: (livH and livF and livJ and livG and livM) or (livH and livF and livK and livG and livM)
   Rhea 29810, 29808; MetaNetX MNXR101054

140. L-leucine reversible transport via proton symport (periplasm) (LEUt2rpp)
   H+ [periplasm] + L-Leucine [periplasm] <-> H+ [cytosol] + L-Leucine [cytosol]
   Genes: brnQ
   MetaNetX MNXR101055

141. L-arginine transport out via proton antiport (cytoplasm to periplasm) (ARGt3pp)
   L-Arginine [cytosol] + H+ [periplasm] -> L-Arginine [periplasm] + H+ [cytosol]
   Genes: yggA
   MetaNetX MNXR95954

142. Arginine/ornithine antiporter (periplasm) (ARGORNt7pp)
   L-Arginine [periplasm] + Ornithine [cytosol] <-> L-Arginine [cytosol] + Ornithine [periplasm]
   Genes: ydgI
   Rhea 34994, 34993; MetaNetX MNXR95946

143. L-arginine transport via ABC system (periplasm) (ARGabcpp), EC 3.6.3.21
   L-Arginine [periplasm] + ATP C10H12N5O13P3 [cytosol] + H2O [cytosol] -> ADP C10H12N5O10P2 [cytosol] + L-Arginine [cytosol] + H+ [cytosol] + Phosphate [cytosol]
   Genes: (argT and hisQ and hisM and hisP) or (artP and artJ and artI and artM and artQ)
   Rhea 29880, 29882; MetaNetX MNXR95952

144. Lysine/Cadaverine antiporter (periplasm) (CADVtpp)
   1,5-Diaminopentane [cytosol] + H+ [periplasm] + L-Lysine [periplasm] -> 1,5-Diaminopentane [periplasm] + H+ [cytosol] + L-Lysine [cytosol]
   Genes: cadB
   MetaNetX MNXR96445

145. L-lysine transport out via proton antiport (cytoplasm to periplasm) (LYSt3pp)
   H+ [periplasm] + L-Lysine [cytosol] -> H+ [cytosol] + L-Lysine [periplasm]
   Genes: yggA
   MetaNetX MNXR101267

146. L-lysine transport via ABC system (periplasm) (LYSabcpp), EC 3.6.3.21
   ATP C10H12N5O13P3 [cytosol] + H2O [cytosol] + L-Lysine [periplasm] -> ADP C10H12N5O10P2 [cytosol] + H+ [cytosol] + L-Lysine [cytosol] + Phosphate [cytosol]
   Genes: argT and hisQ and hisM and hisP
   Rhea 29887, 29888; MetaNetX MNXR101265

147. L-lysine transport in via proton symport (periplasm) (LYSt2pp)
   H+ [periplasm] + L-Lysine [periplasm] -> H+ [cytosol] + L-Lysine [cytosol]
   Genes: lysP
   Rhea 28913, 28914; MetaNetX MNXR101266

148. L-arabinose transport via proton symport (periplasm) (ARBt2rpp)
   L-Arabinose [periplasm] + H+ [periplasm] <-> L-Arabinose [cytosol] + H+ [cytosol]
   Genes: araE
   MetaNetX MNXR95936

149. L-arabinose transport via proton antiport (periplasm) (ARBt3ipp)
   L-Arabinose [cytosol] + H+ [periplasm] -> L-Arabinose [periplasm] + H+ [cytosol]
   Genes: sotB
   MetaNetX MNXR95937

150. Glutathione export via ABC system (cytoplasm to periplasm) (GTHRDabc2pp)
   ATP C10H12N5O13P3 [cytosol] + Reduced glutathione [cytosol] + H2O [cytosol] -> ADP C10H12N5O10P2 [cytosol] + Reduced glutathione [periplasm] + H+ [cytosol] + Phosphate [cytosol]
   Genes: cydD and cydC
   Rhea 29788, 29791; MetaNetX MNXR100447

151. Reduced glutathione via ABC system (periplasm) (GTHRDabcpp)
   ATP C10H12N5O13P3 [cytosol] + Reduced glutathione [periplasm] + H2O [cytosol] -> ADP C10H12N5O10P2 [cytosol] + Reduced glutathione [cytosol] + H+ [cytosol] + Phosphate [cytosol]
   Genes: yliC and yliD and yliB and yliA
   Rhea 29788, 29787; MetaNetX MNXR100448

152. Formate transport via proton symport (uptake only, periplasm) (FORt2pp)
   Formate [periplasm] + H+ [periplasm] -> Formate [cytosol] + H+ [cytosol]
   Genes: focA
   MetaNetX MNXR99621

153. Formate transport via diffusion (cytoplasm to periplasm) (FORtppi)
   Formate [cytosol] -> Formate [periplasm]
   Genes: focA
   Rhea 29681, 29680; MetaNetX MNXR99620

154. Indole transport via proton symport, irreversible (periplasm) (INDOLEt2pp)
   H+ [cytosol] + Indole [cytosol] -> H+ [periplasm] + Indole [periplasm]
   Genes: acrF and acrE
   Rhea 29228, 29227; MetaNetX MNXR100835

155. Indole transport via proton symport, reversible (periplasm) (INDOLEt2rpp)
   H+ [periplasm] + Indole [periplasm] <-> H+ [cytosol] + Indole [cytosol]
   Genes: mtr
   Rhea 29228, 29227; MetaNetX MNXR100835

156. Lactose transport via proton aniport (periplasm) (LCTSt3ipp)
   H+ [periplasm] + Lactose C12H22O11 [cytosol] -> H+ [cytosol] + Lactose C12H22O11 [periplasm]
   Genes: sotB or setB or setA
   Rhea 28864, 28866; MetaNetX MNXR101026

157. Lactose transport via proton symport (periplasm) (LCTStpp)
   H+ [periplasm] + Lactose C12H22O11 [periplasm] <-> H+ [cytosol] + Lactose C12H22O11 [cytosol]
   Genes: lacY
   Rhea 28869, 28868; MetaNetX MNXR101025